Actinorhodin-Intermediate-1 (cpd22297) in ModelSEED biochemistry

formula C30H41N3O16PR2S, charge -1; SMILES *[NH2+][C@@H](COP(=O)([O-])OCC(C)(C)[C@@H](O)C(=O)NCCC(=O)NCCSC(=O)CC(=O)CC(=O)CC1(O)CC(=O)[CH-]C(=O)C1C(=O)CC(C)=O)C(*)=O

MetaCyc Actinorhodin-Intermediate-1

Formed in:
- Hepta-oxo-hexadecanoyl-ACPs <=> H+ + Actinorhodin-Intermediate-1 (rxn26490, EC 2.3.1.-)
Consumed in:
- NADPH + 2 H+ + Actinorhodin-Intermediate-1 <=> NADP + Actinorhodin-Intermediate-2 (rxn26491, EC 1.3.1.-)